Reaction: 1,3-beta-D-Glucan(n) + Orthophosphate <=> 1,3-beta-D-Glucan(n-1) + D-Glucose 1-phosphate
KEGG reaction R06018

Equation:
1,3-beta-D-Glucan(n) + Orthophosphate <=> 1,3-beta-D-Glucan(n-1) + D-Glucose 1-phosphate

Compounds:
  Orthophosphate (C00009, H3PO4)
  D-Glucose 1-phosphate (C00103, C6H13O9P)

Enzymes:
  1,3-beta-oligoglucan phosphorylase (EC 2.4.1.30)
  1,3-beta-D-glucan phosphorylase (EC 2.4.1.97)

Comment:
  Same as: R03116
